Organism: Campylobacter jejuni subsp. doylei 269.97
EC: 4.2.1.20
Specific function: The alpha subunit is responsible for the aldol cleavage of indoleglycerol phosphate to indole and glyceraldehyde 3-phosphate.
Domains: Trp_syntA (PF00290)

Pathways
Biosynthesis of amino acids (map01230); Biosynthesis of secondary metabolites (map01110); Glycine, serine and threonine metabolism (map00260); L-tryptophan biosynthesis; Phenylalanine, tyrosine and tryptophan biosynthesis (map00400)

Gene Ontology
Molecular function: tryptophan synthase activity

Protein: Tryptophan synthase alpha chain (gene TRPA, UniProt A7H522, HMDBP13303)